RHEA:14969: trans-aconitate 2-methyltransferase

Enzyme classification: EC 2.1.1.144, trans-aconitate 2-methyltransferase
Equation: trans-aconitate + S-adenosyl-L-methionine = (E)-3-(methoxycarbonyl)pent-2-enedioate + S-adenosyl-L-homocysteine
Left side:
- trans-aconitate [trans-aconitate(3−)]: CHEBI:15708; formula C6H3O6, charge -3; SMILES O=C([O-])/C=C(\CC(=O)[O-])C(=O)[O-]
- S-adenosyl-L-methionine [S-adenosyl-L-methionine zwitterion]: CHEBI:59789; formula C15H23N6O5S, charge 1; SMILES C[S+](CC[C@H]([NH3+])C(=O)[O-])C[C@H]1O[C@@H](n2cnc3c(N)ncnc32)[C@H](O)[C@@H]1O
Right side:
- (E)-3-(methoxycarbonyl)pent-2-enedioate [(2E)-3-(methoxycarbonyl)pent-2-enedioate(2−)]: CHEBI:57470; formula C7H6O6, charge -2; SMILES COC(=O)/C(=C/C(=O)[O-])CC(=O)[O-]
- S-adenosyl-L-homocysteine [S-adenosyl-L-homocysteine zwitterion]: CHEBI:57856; formula C14H20N6O5S, charge 0; SMILES Nc1ncnc2c1ncn2[C@@H]1O[C@H](CSCC[C@H]([NH3+])C(=O)[O-])[C@@H](O)[C@H]1O
Reaction SMILES (left to right): O=C([O-])/C=C(\CC(=O)[O-])C(=O)[O-].C[S+](CC[C@H]([NH3+])C(=O)[O-])C[C@H]1O[C@@H](N2C=NC3=C2N=CN=C3N)[C@H](O)[C@@H]1O>>COC(=O)/C(=C/C(=O)[O-])CC(=O)[O-].NC1=NC=NC2=C1N=CN2[C@@H]1O[C@H](CSCC[C@H]([NH3+])C(=O)[O-])[C@@H](O)[C@H]1O
Status: approved, chemically balanced.
Gene Ontology function: GO:0030798 trans-aconitate 2-methyltransferase activity
Cross-references: EcoCyc RXN0-2441; MetaCyc RXN0-2441; KEGG R05763

Enzymes curated in Swiss-Prot (90 proteins, 90 organisms):
- Escherichia coli (strain K12): tam, Trans-aconitate 2-methyltransferase (P76145; physiological direction left-to-right; experimental; PMID:10224113)
- Acidovorax ebreus (strain TPSY) (Diaphorobacter sp. (strain TPSY)): tam, Trans-aconitate 2-methyltransferase (B9MBN9; by sequence model)
- Acidovorax sp. (strain JS42): tam, Trans-aconitate 2-methyltransferase (A1W9K6; by sequence model)
- Afipia carboxidovorans (strain ATCC 49405 / DSM 1227 / KCTC 32145 / OM5) (Oligotropha carboxidovorans): tam, Trans-aconitate 2-methyltransferase (B6JIA0; by sequence model)
- Agrobacterium fabrum (strain C58 / ATCC 33970) (Agrobacterium tumefaciens (strain C58)): tam, Trans-aconitate 2-methyltransferase (Q8UH15; by sequence model)
- Azoarcus olearius: tam, Trans-aconitate 2-methyltransferase (A1K8U5; by sequence model)
- Brucella anthropi (strain ATCC 49188 / DSM 6882 / CCUG 24695 / JCM 21032 / LMG 3331 / NBRC 15819 / NCTC 12168 / Alc 37) (Ochrobactrum anthropi): tam, Trans-aconitate 2-methyltransferase (A6WZN1; by sequence model)
- Brucella canis (strain ATCC 23365 / NCTC 10854 / RM-666): tam, Trans-aconitate 2-methyltransferase (A9M6C1; by sequence model)
- Brucella melitensis biotype 1 (strain ATCC 23456 / CCUG 17765 / NCTC 10094 / 16M): tam, Trans-aconitate 2-methyltransferase (Q8YI91)
- Brucella ovis (strain ATCC 25840 / 63/290 / NCTC 10512): tam, Trans-aconitate 2-methyltransferase (A5VRJ7; by sequence model)
- Brucella suis (strain ATCC 23445 / NCTC 10510): tam, Trans-aconitate 2-methyltransferase (B0CHP1; by sequence model)
- Brucella suis biovar 1 (strain 1330): tam, Trans-aconitate 2-methyltransferase (Q8FZM5; by sequence model)
- Deinococcus radiodurans (strain ATCC 13939 / DSM 20539 / JCM 16871 / CCUG 27074 / LMG 4051 / NBRC 15346 / NCIMB 9279 / VKM B-1422 / R1): tam, Trans-aconitate 2-methyltransferase (Q9RX93; by sequence model)
- Delftia acidovorans (strain DSM 14801 / SPH-1): tam, Trans-aconitate 2-methyltransferase (A9BVK1; by sequence model)
- Enterobacter sp. (strain 638): tam, Trans-aconitate 2-methyltransferase (A4WAG4; by sequence model)
- Escherichia coli (strain 55989 / EAEC): tam, Trans-aconitate 2-methyltransferase (B7L7L9; by sequence model)
- Escherichia coli (strain ATCC 8739 / DSM 1576 / NBRC 3972 / NCIMB 8545 / WDCM 00012 / Crooks): tam, Trans-aconitate 2-methyltransferase (B1IRU1; by sequence model)
- Escherichia coli (strain K12 / DH10B): tam, Trans-aconitate 2-methyltransferase (B1XEA7; by sequence model)
- Escherichia coli (strain K12 / MC4100 / BW2952): tam, Trans-aconitate 2-methyltransferase (C4ZWT6; by sequence model)
- Escherichia coli (strain SE11): tam, Trans-aconitate 2-methyltransferase (B6IAS2; by sequence model)
- Escherichia coli (strain SMS-3-5 / SECEC): tam, Trans-aconitate 2-methyltransferase (B1LF96; by sequence model)
- Escherichia coli (strain UTI89 / UPEC): tam, Trans-aconitate 2-methyltransferase (Q1RBP8; by sequence model)
- Escherichia coli O127:H6 (strain E2348/69 / EPEC): tam, Trans-aconitate 2-methyltransferase (B7URP6; by sequence model)
- Escherichia coli O139:H28 (strain E24377A / ETEC): tam, Trans-aconitate 2-methyltransferase (A7ZLX5; by sequence model)
- Escherichia coli O157:H7: tam, Trans-aconitate 2-methyltransferase (Q8XAZ2)
- Escherichia coli O157:H7 (strain EC4115 / EHEC): tam, Trans-aconitate 2-methyltransferase (B5Z1X6; by sequence model)
- Escherichia coli O17:K52:H18 (strain UMN026 / ExPEC): tam, Trans-aconitate 2-methyltransferase (B7N4U4; by sequence model)
- Escherichia coli O1:K1 / APEC: tam, Trans-aconitate 2-methyltransferase (A1AB99; by sequence model)
- Escherichia coli O45:K1 (strain S88 / ExPEC): tam, Trans-aconitate 2-methyltransferase (B7MMY3; by sequence model)
- Escherichia coli O6:H1 (strain CFT073 / ATCC 700928 / UPEC): tam, Trans-aconitate 2-methyltransferase (Q8FHF2; by sequence model)
- Escherichia coli O6:K15:H31 (strain 536 / UPEC): tam, Trans-aconitate 2-methyltransferase (Q0THR9; by sequence model)
- Escherichia coli O7:K1 (strain IAI39 / ExPEC): tam, Trans-aconitate 2-methyltransferase (B7NIJ1; by sequence model)
- Escherichia coli O8 (strain IAI1): tam, Trans-aconitate 2-methyltransferase (B7LZC1; by sequence model)
- Escherichia coli O9:H4 (strain HS): tam, Trans-aconitate 2-methyltransferase (A8A072; by sequence model)
- Escherichia fergusonii (strain ATCC 35469 / DSM 13698 / CCUG 18766 / IAM 14443 / JCM 21226 / LMG 7866 / NBRC 102419 / NCTC 12128 / CDC 0568-73): tam, Trans-aconitate 2-methyltransferase (B7LRD2; by sequence model)
- Klebsiella variicola (strain 342) (Klebsiella pneumoniae): tam, Trans-aconitate 2-methyltransferase (B5XQT8; by sequence model)
- Mesorhizobium japonicum (strain LMG 29417 / CECT 9101 / MAFF 303099) (Mesorhizobium loti (strain MAFF 303099)): tam, Trans-aconitate 2-methyltransferase (Q98K73; by sequence model)
- Methylobacterium nodulans (strain LMG 21967 / CNCM I-2342 / ORS 2060): tam, Trans-aconitate 2-methyltransferase (B8ISV4; by sequence model)
- Methylobacterium radiotolerans (strain ATCC 27329 / DSM 1819 / JCM 2831 / NBRC 15690 / NCIMB 10815 / 0-1): tam, Trans-aconitate 2-methyltransferase (B1LXF6; by sequence model)
- Methylobacterium sp. (strain 4-46): tam, Trans-aconitate 2-methyltransferase (B0UPF4; by sequence model)
- Mycobacterium avium (strain 104): tam, Trans-aconitate 2-methyltransferase (A0QM44; by sequence model)
- Mycobacterium bovis (strain ATCC BAA-935 / AF2122/97): tam, Probable trans-aconitate 2-methyltransferase (P66886; by sequence model)
- Mycobacterium bovis (strain BCG / Pasteur 1173P2): tam, Trans-aconitate 2-methyltransferase (A1KFB7; by sequence model)
- Mycobacterium bovis (strain BCG / Tokyo 172 / ATCC 35737 / TMC 1019): tam, Trans-aconitate 2-methyltransferase (C1AJX2; by sequence model)
- Mycobacterium marinum (strain ATCC BAA-535 / M): tam, Trans-aconitate 2-methyltransferase (B2HNX5; by sequence model)
- Mycobacterium sp. (strain JLS): tam, Trans-aconitate 2-methyltransferase (A3PTG0; by sequence model)
- Mycobacterium sp. (strain KMS): tam, Trans-aconitate 2-methyltransferase (A1U9V4; by sequence model)
- Mycobacterium sp. (strain MCS): tam, Trans-aconitate 2-methyltransferase (Q1BF27; by sequence model)
- Mycobacterium tuberculosis (strain ATCC 25177 / H37Ra): tam, Trans-aconitate 2-methyltransferase (A5TZ21; by sequence model)
- Mycobacterium tuberculosis (strain ATCC 25618 / H37Rv): tam, Probable trans-aconitate 2-methyltransferase (P9WGA3; by sequence model)
- Mycobacterium tuberculosis (strain CDC 1551 / Oshkosh): tam, Probable trans-aconitate 2-methyltransferase (P9WGA2; by sequence model)
- Mycobacterium ulcerans (strain Agy99): tam, Trans-aconitate 2-methyltransferase (A0PN72; by sequence model)
- Mycolicibacterium gilvum (strain PYR-GCK) (Mycobacterium gilvum (strain PYR-GCK)): tam, Trans-aconitate 2-methyltransferase (A4T0W0; by sequence model)
- Mycolicibacterium vanbaalenii (strain DSM 7251 / JCM 13017 / BCRC 16820 / KCTC 9966 / NRRL B-24157 / PYR-1) (Mycobacterium vanbaalenii): tam, Trans-aconitate 2-methyltransferase (A1T273; by sequence model)
- Nitrobacter hamburgensis (strain DSM 10229 / NCIMB 13809 / X14): tam, Trans-aconitate 2-methyltransferase (Q1QJC0; by sequence model)
- Nitrobacter winogradskyi (strain ATCC 25391 / DSM 10237 / CIP 104748 / NCIMB 11846 / Nb-255): tam, Trans-aconitate 2-methyltransferase (Q3SPQ7; by sequence model)
- Paracidovorax citrulli (strain AAC00-1) (Acidovorax citrulli): tam, Trans-aconitate 2-methyltransferase (A1TP97; by sequence model)
- Pseudomonas aeruginosa (strain ATCC 15692 / DSM 22644 / CIP 104116 / JCM 14847 / LMG 12228 / 1C / PRS 101 / PAO1): tam, Trans-aconitate 2-methyltransferase (Q9I0S1; by sequence model)
- Pseudomonas aeruginosa (strain UCBPP-PA14): tam, Trans-aconitate 2-methyltransferase (Q02N15; by sequence model)
- Pseudomonas paraeruginosa (strain DSM 24068 / PA7) (Pseudomonas aeruginosa (strain PA7)): tam, Trans-aconitate 2-methyltransferase (A6V4P3; by sequence model)
- Rhizobium etli (strain ATCC 51251 / DSM 11541 / JCM 21823 / NBRC 15573 / CFN 42): tam, Trans-aconitate 2-methyltransferase (Q2KAZ5; by sequence model)
- Rhizobium etli (strain CIAT 652): tam, Trans-aconitate 2-methyltransferase (B3PTJ5; by sequence model)
- Rhizobium leguminosarum bv. trifolii (strain WSM2304): tam, Trans-aconitate 2-methyltransferase (B5ZUL2; by sequence model)
- Rhizobium meliloti (strain 1021) (Ensifer meliloti) (Sinorhizobium meliloti): tam, Trans-aconitate 2-methyltransferase (Q92RC5; by sequence model)
- Rhizobium rhizogenes (strain K84 / ATCC BAA-868) (Agrobacterium radiobacter): tam, Trans-aconitate 2-methyltransferase (B9JBE6; by sequence model)
- Rhodococcus jostii (strain RHA1): tam, Trans-aconitate 2-methyltransferase (Q0SED2; by sequence model)
- Rhodopseudomonas palustris (strain ATCC BAA-98 / CGA009): tam, Trans-aconitate 2-methyltransferase (Q6N3T8; by sequence model)
- Rhodopseudomonas palustris (strain BisA53): tam, Trans-aconitate 2-methyltransferase (Q07PZ6; by sequence model)
- Rhodopseudomonas palustris (strain BisB18): tam, Trans-aconitate 2-methyltransferase (Q216J6; by sequence model)
- Rhodopseudomonas palustris (strain BisB5): tam, Trans-aconitate 2-methyltransferase (Q133R5; by sequence model)
- Rhodopseudomonas palustris (strain HaA2): tam, Trans-aconitate 2-methyltransferase (Q2IYT0; by sequence model)
- Rhodopseudomonas palustris (strain TIE-1): tam, Trans-aconitate 2-methyltransferase (B3QFV9; by sequence model)
- Shigella dysenteriae serotype 1 (strain Sd197): tam, Trans-aconitate 2-methyltransferase (Q32G05; by sequence model)
- Shigella flexneri: tam, Trans-aconitate 2-methyltransferase (Q83RE0; by sequence model)
- Shigella flexneri serotype 5b (strain 8401): tam, Trans-aconitate 2-methyltransferase (Q0T4L2; by sequence model)
- Sinorhizobium fredii (strain NBRC 101917 / NGR234): tam, Trans-aconitate 2-methyltransferase (C3M8G8; by sequence model)
- Sinorhizobium medicae (strain WSM419) (Ensifer medicae): tam, Trans-aconitate 2-methyltransferase (A6U707; by sequence model)
- Streptomyces avermitilis (strain ATCC 31267 / DSM 46492 / JCM 5070 / NBRC 14893 / NCIMB 12804 / NRRL 8165 / MA-4680): tam, Trans-aconitate 2-methyltransferase (Q82HD9; by sequence model)
- Streptomyces coelicolor (strain ATCC BAA-471 / A3(2) / M145): tam, Trans-aconitate 2-methyltransferase (Q9K3T2; by sequence model)
- Variovorax paradoxus (strain S110): tam, Trans-aconitate 2-methyltransferase (C5CSI6; by sequence model)
- Yersinia enterocolitica serotype O:8 / biotype 1B (strain NCTC 13174 / 8081): tam, Trans-aconitate 2-methyltransferase (A1JU33; by sequence model)
- Yersinia pestis: tam, Trans-aconitate 2-methyltransferase (Q8ZDP7; by sequence model)
- Yersinia pestis (strain Pestoides F): tam, Trans-aconitate 2-methyltransferase (A4TLZ2; by sequence model)
- Yersinia pestis bv. Antiqua (strain Angola): tam, Trans-aconitate 2-methyltransferase (A9R6H5; by sequence model)
- Yersinia pestis bv. Antiqua (strain Antiqua): tam, Trans-aconitate 2-methyltransferase (Q1C6F5; by sequence model)
- Yersinia pestis bv. Antiqua (strain Nepal516): tam, Trans-aconitate 2-methyltransferase (Q1CHU7; by sequence model)
- Yersinia pseudotuberculosis serotype I (strain IP32953): tam, Trans-aconitate 2-methyltransferase (Q669E2; by sequence model)
- Yersinia pseudotuberculosis serotype IB (strain PB1/+): tam, Trans-aconitate 2-methyltransferase (B2K7X9; by sequence model)
- Yersinia pseudotuberculosis serotype O:1b (strain IP 31758): tam, Trans-aconitate 2-methyltransferase (A7FGU8; by sequence model)
- Yersinia pseudotuberculosis serotype O:3 (strain YPIII): tam, Trans-aconitate 2-methyltransferase (B1JHA2; by sequence model)

Literature: PMID:10224113, PMID:11329290, PMID:11695919
